Glycan: 6-(alpha-D-glucosaminyl)-1D-myo-inositol
KEGG glycan G12396
Also called: (GlcN)1 (Ino)1

Properties
  Mass: 161.2 (Ino)
  Composition: (GlcN)1 (Ino)1

Reactions
  G00144 + H2O <=> 6-(alpha-D-glucosaminyl)-1D-myo-inositol + Phosphatidate (R06623, EC 3.1.4.50)

Pathways
  Glycosylphosphatidylinositol (GPI)-anchor biosynthesis (map00563)
  Metabolic pathways (map01100)

Comment
  Same as: C15658

Cross-references
  GlyTouCan: G94923PG
  JCGGDB: JCGG-STR025316
